EC 1.1.1.8: glycerol-3-phosphate dehydrogenase (NAD+) (BRENDA) (part 5 of 8)

Expression:
- effects of salinity changes on the gene expressions of a (NAD+)-dependent G3pdh among G3pdh isozymes by real-time quantitative PCR, overview. Expression level of G3pdh in Dunaliella salina grown at various salinities is significantly inversely correlated to the salinity, but there is no significant correlation between the expression level of G3pdh and salinity after 2 h of treatment by hyperosmotic or hypoosmotic shock; Dunaliella salina [Chen 2011]
- porcine GPD1 gene is expressed in almost all tissues but its levels of expression vary widely over 2 orders of magnitude. Longissinus doris muscle and cerebrum have a similar expression pattern that is at a low level at birth and increasing with aging to the highest level at postnatal day 8 in longissinus doris muscle and postnatal day 14 in cerebrum. Weaning decreases the expression level of the GPD1 gene; Sus scrofa [Gao 2011]
- up-regulated (expression is upregulated at the early stage of salt treatment); Zea mays [Zhao 2018]
- up-regulated (gene expression level is high after 2 h induction in a hyperosmotic environment containing 2 M NaCl and returns to normal within 6 h); Millerozyma farinosa [Peng 2010]
- up-regulated (isoform GPDH2 is expressed in response to 200 mM NaCl treatment); Chlamydomonas reinhardtii [Casais-Molina 2016]
- up-regulated (isoform GPDH3 is expressed in response to 200 mM NaCl treatment); Chlamydomonas reinhardtii [Casais-Molina 2016]
- up-regulated (osmotic stress induces the isozyme); Wickerhamiella versatilis [Mizushima 2016]
- up-regulated (significant induction under osmotic stresses. Remarkably up-regulated after 3 h of salt treatrment); Zea mays [Zhao 2018]
- up-regulated (significant induction under osmotic stresses. Up-regulated at the early stage of salt treatment. Initially induced after 1 h, maintaining relatively high transcripts level during the treatment); Zea mays [Zhao 2018]
- up-regulated (the enzyme shows higher enzymatic activity in response to osmotic and cold stress. The enzyme expression is increased during fermentation); Saccharomyces kudriavzevii [Oliveira 2014]
- up-regulated (there is significantly higher enzyme activity after osmotic (2.6, 5.2 and 3.6fold after 2, 4 and 8 h, respectively) and cold stresses (9.7, 19.9 and 2.2fold after 2, 4 and 8 h, respectively)); Saccharomyces cerevisiae, Saccharomyces kudriavzevii [Oliveira 2014]
- up-regulated (when the temperature is increased from 22°C to 28°C, the isoform GPDH-1 transcript increases 4times in fifth instar nymphs); Triatoma infestans [Stroppa 2013, Stroppa 2014]
- up-regulated (when the temperature is increased from 22°C to 28°C, the isoform GPDH-2 transcript decreases 50% in fifth instar nymphs); Triatoma infestans [Stroppa 2013, Stroppa 2014]

Localisation:
- chloroplast; Spinacia oleracea, Dunaliella viridis, Arabidopsis thaliana, Dunaliella salina, Zea mays [Santora 1979, He 2009b, Singh 2016, Cai 2013, Zhao 2018]
- chloroplast (stroma, soluble); Spinacia oleracea, Chlamydomonas reinhardtii [Gee 1988, Kloeck 1989]
- cytoplasm; Rattus norvegicus, Oryctolagus cuniculus, Locusta migratoria, Eidolon helvum, Mus musculus, Drosophila melanogaster, Chlamydomonas reinhardtii, Saccharomyces cerevisiae, Saccharomyces kudriavzevii, Homo sapiens, Zea mays [Baranowski 1963, Ostro 1977, Agboola 2003, Anunciado-Koza 2008, Taleux 2009, Carmon 2010, Herrera-Valencia 2012, Oliveira 2014, Zhou 2017, Zhao 2018]
- cytosol; Cricetulus griseus, Jaculus orientalis, Mus musculus, Sus scrofa, Saccharomyces cerevisiae, Oryctolagus cuniculus, Zea mays [Kim 2002, Berrada 2002, Hagopian 2008, Gao 2011, Alarcon 2012, Orr 2014, Zhao 2018]
- cytosol (isoform Gpd2p, partly isoform Gpd1p); Saccharomyces cerevisiae [Valadi 2004]
- cytosol (loss of GPDHc1 affects mitochondrial respiration, particularly through a diminished capacity of the alternative oxidase respiration pathway); Arabidopsis thaliana [Shen 2006]
- cytosol (the enzyme is located to the cytosol and mainly recruited to the surface of endoplasmic reticulum); Zea mays [Zhao 2018]
- glycosome; Trypanosoma brucei, Leishmania mexicana [Marche 2000, Kohl 1996]
- mitochondrial inner membrane; Rattus norvegicus [Mracek 2005]
- mitochondrion; Homo sapiens, Rattus norvegicus [Chowdhury 2005, Rauchova 2011]
- mitochondrion (determined by isopycnic gradient centrifugation); Leishmania mexicana [Kohl 1996]
- mitochondrion (isoform Gpd2p, contains mitochondrial presequence sufficient for targeting); Saccharomyces cerevisiae [Valadi 2004]
- mitochondrion (localisation shown in Saccharomyces cerevisiae via GFP-fusion proteins); Leishmania major [Guerra 2006]
- mitochondrion (predicted from sequence); Trypanosoma brucei [Guerra 2006]
- mitochondrion (sn-glycerol 3-phosphate dehydrogenase generates superoxide about equally to each side of the membrane); Drosophila melanogaster [Miwa 2005]
- peroxisome (isoform Gdp1p, partly); Saccharomyces cerevisiae [Valadi 2004]
- plastid; Arabidopsis thaliana [Singh 2016]
- soluble; Oryctolagus cuniculus [Orr 2014]

Source tissue:
- Saccharomyces kudriavzevii is cryophilic and grows at low temperatures (12°C). Glycerol production rates of different strains, overview; Saccharomyces kudriavzevii [Oliveira 2014]
- glycerol production rates of different strains, overview; Saccharomyces cerevisiae [Oliveira 2014]
- in adult worms noactivity in tissues, such as oral sucker, pharynx, esophagus, ventral sucker, and intrauterine eggs; Clonorchis sinensis [Fan 2011]
- porcine GPD1 gene is expressed in almost all tissues but its levels of expression vary widely over 2 orders of magnitude; Sus scrofa [Gao 2011]
- transcripts of GPDH1 are detected in all examined tissues, with a high transcriptional level in silk, root and leaf; Zea mays [Zhao 2018]
- 3T3-L1 cell; Mus musculus [He 2009a, Izuchi 2021]
- adipocyte; Mus musculus [He 2009a]
- adipose tissue; Homo sapiens, Mus musculus [Koekemoer 1995, Anunciado-Koza 2008]
- adipose tissue (higher expression level); Sus scrofa [Gao 2011]
- adipose tissue (highest activity observed); Gallus gallus [Garcia-Solis 2002]
- adipose tissue (renal-adipose tissue); Oryctolagus cuniculus [Warkentin 1973]
- anther; Zea mays [Zhao 2018]
- brain; Rattus norvegicus, Oryctolagus cuniculus [McGinnis 1974, Kornbluth 1979]
- breast; Homo sapiens [Zhou 2017]
- breast cancer cell; Homo sapiens [Baranowski 1963]
- Brown Pearce carcinoma cell; Oryctolagus cuniculus [Ostro 1977]
- cell culture; Saccharomyces cerevisiae, Dunaliella salina [Cambon 2006, Chen 2011]
- cerebellum; Sus scrofa [Gao 2011]
- cerebellum (and longissimus dorsi muscle, similar expression pattern that is at a low level at birth and increasing with aging to the highest level at postnatal day 8 in longissinus doris muscle and postnatal day 14 in cerebrum. Weaning decreases the expression level of the GPD1 gene); Sus scrofa [Gao 2011]
- cerebrum (very low expression level); Sus scrofa [Gao 2011]
- CHO cell; Cricetulus griseus [Kim 2002]
- CL-1 prostate cancer cell (mGPDH abundance and activity is significantly elevated in prostate cancer cell lines when compared to the normal prostate epithelial cell line PNT1A); Homo sapiens [Chowdhury 2005]
- commercial preparation; Oryctolagus cuniculus [Kao 2010]
- commercial preparation (purified enzyme); Oryctolagus cuniculus [Orr 2014]
- corn silk; Zea mays [Zhao 2018]
- corn silk (high transcription level); Zea mays [Zhao 2018]
- DU-145 cell (mGPDH abundance and activity is significantly elevated in prostate cancer cell lines when compared to the normal prostate epithelial cell line PNT1A); Homo sapiens [Chowdhury 2005]
- duodenum (high expression level); Sus scrofa [Gao 2011]
- fat body; Triatoma infestans [Mercedes Stroppa 2008]
- fibroblast (adipofibroblast, embryonic cell culture, up to 10fold increase of activity in presence of chicken serum, further increase in presence of embryonic chicken serum); Gallus gallus [Garcia-Solis 2002]
- flight muscle; Triatoma infestans [Stroppa 2013, Stroppa 2014]
- gonad (adult gonad); Triatoma infestans [Mercedes Stroppa 2008]
- heart (very low expression level); Sus scrofa [Gao 2011]
- ileum; Sus scrofa [Gao 2011]
- integument (in adult worms on tegument urface, and in metacercaria on tegument and tegumentary cells); Clonorchis sinensis [Fan 2011]
- jejunum (very low expression level); Sus scrofa [Gao 2011]
- kidney; Homo sapiens, Rattus norvegicus, Sus scrofa [Baranowski 1963, Gao 2011]
- larva; Drosophila melanogaster [Li 2019]
- larva (fifth instar nymph); Triatoma infestans [Mercedes Stroppa 2008]
- larva (late third instar); Drosophila melanogaster [Niesel 1980]
- leaf; Spinacia oleracea, Arabidopsis thaliana, Zea mays [Santora 1979, Gee 1988, Singh 2016, Zhao 2018]
- leaf (high transcription level); Zea mays [Zhao 2018]
- leaf sheath; Zea mays [Zhao 2018]
- leukocyte (also other blood components); Homo sapiens, Rattus norvegicus [Baranowski 1963]
- liver; Homo sapiens, Rattus norvegicus, Oryctolagus cuniculus, Coturnix japonica, Mus musculus, Sus scrofa, Urocitellus richardsonii [Baranowski 1963, Yamada 1972, Ostro 1977, McLoughlin 1978, Mracek 2005, Hagopian 2008, Taleux 2009, Rauchova 2011, Gao 2011, Reyes 2016a, Ruberto 2016, Reyes 2016b]
- liver (about 60% of activity of adipose tissue); Gallus gallus [Garcia-Solis 2002]
- liver (from eurthermic and hibernating animals); Urocitellus richardsonii [Ruberto 2016]
- liver (liver isozyme); Cynomys ludovicianus [de la Roche 2012]
- liver (mRNA levels of glycerol-3-phosphate dehydrogenase increase during winter season reaching the maximum in mid-december); Osmerus mordax [Liebscher 2006]
- LNCaP cell (mGPDH abundance and activity is significantly elevated in prostate cancer cell lines when compared to the normal prostate epithelial cell line PNT1A); Homo sapiens [Chowdhury 2005]
- longissimus dorsi (and cerebellum, similar expression pattern that is at a low level at birth and increasing with aging to the highest level at postnatal day 8 in longissinus dorsi muscle and postnatal day 14 in cerebrum. Weaning decreases the expression level of the GPD1 gene); Sus scrofa [Gao 2011]
- mammary gland; Oryctolagus cuniculus [Ostro 1977]
- MCF-7 cell; Homo sapiens [Zhou 2017]
- MDA-MB-231 cell; Homo sapiens [Zhou 2017]
- muscle; Mus musculus, Rattus norvegicus, Oryctolagus cuniculus, Eidolon helvum, Drosophila melanogaster, Sus scrofa [Baranowski 1963, Bentley 1973, Bentley 1974, Agboola 2003, Tsang 2008, Ishijima 2008, Carmon 2010, Gao 2011, Kao 2010]
- muscle (bovine smooth muscles); Bos taurus [Baranowski 1963]
- muscle (breast muscle); Gallus gallus [White 1975]
- muscle (heart muscle); Oryctolagus cuniculus [Ostro 1977, Kornbluth 1979]
- muscle (isozyme GPDH-2 is expressed more abundantly in female adult thoracic muscles than in those from males); Triatoma infestans [Mercedes Stroppa 2008]
- muscle (skeletal muscle); Jaculus orientalis [Berrada 2002]
- muscle (skeletal-muscle); Oryctolagus cuniculus [Warkentin 1973]
- muscle (thoracic flight muscle); Apis mellifera, Bombus sp., Drosophila melanogaster [Brosemer 1969, Fink 1975, Collier 1976, Niesel 1982]
- muscle (thoracic muscle); Triatoma infestans [Mercedes Stroppa 2008]
- mycelium; Aspergillus nidulans [Fillinger 2001]
- pancreas (very low expression level); Sus scrofa [Gao 2011]
- PC-3 cell (mGPDH abundance and activity is significantly elevated in prostate cancer cell lines when compared to the normal prostate epithelial cell line PNT1A); Homo sapiens [Chowdhury 2005]
- placenta; Homo sapiens [Zolnierowicz 1986]
- PNT1A cell (mGPDH abundance and activity is significantly elevated in prostate cancer cell lines when compared to the normal prostate epithelial cell line PNT1A); Homo sapiens [Chowdhury 2005]
- pollen; Zea mays [Zhao 2018]
- root (high level of transcripts accumulation); Zea mays [Zhao 2018]
- root (high transcription level); Zea mays [Zhao 2018]
- sarcoma cell; Homo sapiens, Oryctolagus cuniculus [Baranowski 1963]
- sarcoma cell (Crocker sarcoma); Mus musculus [Baranowski 1963]
- seed (high level of transcripts accumulation in roots and early stage developing seeds); Zea mays [Zhao 2018]
- skeletal muscle; Jaculus orientalis, Oryctolagus cuniculus [Berrada 2002, Orr 2014]
- skeletal muscle (about 10% of activity of adipose tissue); Gallus gallus [Garcia-Solis 2002]
- skeletal muscle (hibernator muscle, muscle isozyme); Cynomys ludovicianus [de la Roche 2012]
- sperm (in the absence of Gpd2, hyperactivation and acrosome reaction are significantly altered, and a few changes in protein tyrosine phosphorylation are also observed during capacitation. GPD2 activity is required for generation of reactive oxygen species in mouse spermatozoa during capacitation, failing which, capacitation is impaired); Mus musculus [Kota 2010]
- spleen (very low expression level); Sus scrofa [Gao 2011]
- testis; Coturnix japonica [Yamada 1972]

Post-translational modification:
- phosphoprotein (potential phosphorylation site Tyr83 is responsible for the differential phosphorylation between euthermic and hibernator G3PDH. There is a 1.70fold increase in phosphorylation of hibernating G3PDH relative to euthermic G3PDH); Urocitellus richardsonii [Ruberto 2016]
- side-chain modification (modification of Cys345 in hydrophobic pocket); Leishmania mexicana [Suresh 2000]

Variants:
- overexpression of Arabidopsis thaliana gene SFD1/GLY1, encoding plastid localized glycerol-3-phosphate dehydrogenase, increases plastidic lipid content, an increase in PG and 36-carbon galactolipids, in transgenic Oryza sativa plants without any major impact on endoplasmic reticulum lipids. Overexpression of plastidic enzyme G3pDH enhances biosynthesis of plastid-localized lipids in rice. Photosynthetic efficiency is enhanced in the transgenic plants. Phenotype, overview; Arabidopsis thaliana [Singh 2016]
- Deltagpd1 (anaerobic growth, growth rate and glycerol production similar to wild-type); Saccharomyces cerevisiae [Valadi 2004]
- Deltagpd1/Deltacox18 (anaerobic growth, growth rate and glycerol production similar to wild-type); Saccharomyces cerevisiae [Valadi 2004]
- Deltagpd2 (50% decrease in anaerobic glycerol production); Saccharomyces cerevisiae [Valadi 2004]
- Deltagpd2/Deltacox18 (no growth under anaerobic or aerobic conditions); Saccharomyces cerevisiae [Valadi 2004]
- N270A (site-direted mutagenesis, the mutation results in a 7.7 kcal/mol decrease in the intrinsic phosphodianion binding energy, which is larger than the 5.6 kcal/mol effect of the mutation on the stability of the transition state for reduction of DHAP. A 2.2 kcal/mol stabilization of the transition state for unactivated hydride transfer to the truncated substrate glycolaldehyde, and a change in the effect of phosphite dianion on GPDH-catalyzed reduction of glycolaldehyde, from strongly activating to inhibiting. The N270A mutation breaks the network of hydrogen bonding side chains, Asn270, Thr264, Asn205, Lys204, Asp260, and Lys120, which connect the dianion activation and catalytic sites of GPDH. The disruption dramatically alters the performance of GPDH at these sites. The mutant enzyme shows highly decreased activity compared to the wild-type with glycerone phosphate,but 40fold higher activity with glycolaldehyde compared to the wild-type. There is no significant rescue of the activity of the N270A mutant with glycerone phosphate by 60 mM formamide); Homo sapiens [Reyes 2016a]
- N270A (the mutant shows a strong decrease in catalytic efficiency compared to the wild type enzyme); Homo sapiens [Reyes 2016a]
- R269A (site-direted mutagenesis, the mutant enzyme shows highly reduced activity compared to the wild-type); Homo sapiens [Reyes 2016a]
- R269A (the mutant shows a strong decrease in catalytic efficiency compared to the wild type enzyme); Homo sapiens [Reyes 2016a]
- R269A (the mutant shows no detectable activity toward reduction of glycolaldehyde); Homo sapiens [Reyes 2016c]
- R269A/N270A (site-direted mutagenesis, the mutant enzyme shows reduced activity compared to the wild-type. The N270A mutation at R269A hlGPDH results in the loss of the intrinsic side chain-dianion interaction); Homo sapiens [Reyes 2016a]
- R269A/N270A (the mutant shows a strong decrease in catalytic efficiency compared to the wild type enzyme); Homo sapiens [Reyes 2016a]

References:
[Baranowski 1963] Baranowski, T. alpha-Glycerophosphate dehydrogenase (1963), The Enzymes, 2nd Ed. (Boyer, P. D. , Lardy, H. , Myrbäck, K. , eds. ), 7, 85-96.
[Brosemer 1969] Brosemer, R.W.; Kuhn, R.W. Comparative structural properties of honeybee and rabbit alpha-glycerophosphate dehydrogenases (1969), Biochemistry, 8, 2095-2105.
[Yamada 1972] Yamada, M. Studies on L-glycerol-3-phosphate dehydrogenases in Japanese quail, Coturnix coturnix japonica. I. Multiple components and some enzymatic properties of nicotinamide adenine dinucleotide-linked L-glycerol-3-phosphate dehydrogenase from liver and testes (1972), J. Biochem., 72, 1081-1086.
[Bentley 1973] Bentley, P.; Dickinson, F.M.; Jones, I.G. Purification and properties of rabbit muscle L-glycerol 3-phosphate dehydrogenase (1973), Biochem. J., 135, 853-859.
[Warkentin 1973] Warkentin, D.L.; Fondy, T.P. Isolation and characterization of cytoplasmic L-glycerol-3-phosphate dehydrogenase from rabbit renal adipose tissue and its comparison with the skeletal muscle enzyme (1973), Eur. J. Biochem., 36, 97-109.
[McGinnis 1974] McGinnis, J.F.; DeVellis, J. Purification and characterization of rat brain glycerol phosphate dehydrogenase (1974), Biochim. Biophys. Acta, 364, 17-27.
[Bentley 1974] Bentley, P.; Dickinson, F.M. A study of the coenzyme-binding characteristics of rabbit muscle L-glycerol 3-phosphate dehydrogenase (1974), Biochem. J., 143, 11-17.
[Fink 1975] Fink, S.C.; Brosemer, R.W. Glycerol-3-phosphate dehydrogenase from the honey bee (1975), Methods Enzymol., 41B, 240-245.
[White 1975] White, H.B. Glycerol phosphate dehydrogenase of chicken breast muscle (1975), Methods Enzymol., 41B, 245-249.
[Collier 1976] Collier, G.E.; Sullivan, D.T.; MacIntyre, R.J. Purification of alpha-glycerophosphate dehydrogenase from Drosophila melanogaster (1976), Biochim. Biophys. Acta, 429, 316-323.
[Ostro 1977] Ostro, M.J.; Fondy, T.P. Isolation and characterization of multiple molecular forms of cytosolic NAD-linked glycerol-3-phosphate dehydrogenase from normal and neoplastic rabbit tissues (1977), J. Biol. Chem., 252, 5575-5583.
[McLoughlin 1978] McLoughlin, D.J.; MacQuarrie, R. Purification and properties of the major isozymic form of cytoplasmic glycerol-3-phosphate dehydrogenase from rabbit liver (1978), Biochim. Biophys. Acta, 527, 204-211.
[Santora 1979] Santora, G.T.; Gee, R.; Tolbert, N.E. Isolation of a sn-glycerol 3-phosphate: NAD oxidoreductase from spinach leaves (1979), Arch. Biochem. Biophys., 196, 403-411.
[Kornbluth 1979] Kornbluth, R.; Tracy, P.S.; Fondy, T.P. Isoenzymic forms of NAD-linked glycerol-3-phosphate dehydrogenase from rabbit brain (1979), Biochim. Biophys. Acta, 568, 273-286.
[Niesel 1980] Niesel, D.W.; Bewley, G.C.; Miller, S.G.; Armstrong, F.B.; Lee, C.Y. Purification and structural analysis of the soluble sn-glycerol-3-phosphate dehydrogenase isozymes in Drosophila melanogaster (1980), J. Biol. Chem., 255, 4073-4080.
[Niesel 1982] Niesel, D.W.; Bewley, G.C.; Lee, C.Y.; Armstrong, F.B. sn-Glycerol-3-phospate dehydrogenase (soluble) from Drosophila melanogaster (1982), Methods Enzymol., 89, 296-301.
[Zolnierowicz 1986] Zolnierowicz, S.; Swierczynski, J.; Zelewski, L. Isolation and properties of glycerol-3-phosphate oxidoreductase from human placenta (1986), Eur. J. Biochem., 154, 161-166.
[Gee 1988] Gee, R.W.; Byerrum, R.U.; Gerber, D.W.; Tolbert, N.E. Differential inhibition and activation of two leaf dihydroxyacetone phosphate reductases (1988), Plant Physiol., 87, 379-383.
[Kloeck 1989] Kloeck, G.; Kreuzberg, K. Kinetic properties of a sn-glycerol-3-phosphate dehydrogenase purified from the unicellular alga Chlamydomonas reinhardtii (1989), Biochim. Biophys. Acta, 991, 347-352.
[Fillinger 2001] Fillinger, S.; Ruijter, G.; Tamas, M.J.; Visser, J.; Thevelein, J.M.; d`Enfert, C. Molecular and physiological characterization of the NAD-dependent glycerol 3-phosphate dehydrogenase in the filamentous fungus Aspergillus nidulans (2001), Mol. Microbiol., 39, 145-157.
[Suresh 2000] Suresh, S.; Turley, S.; Opperdoes, F.R.; Michels, P.A.M.; Hol, W.G.J. A potential target enzyme for trypanocidal drugs revealed by the crystal structure of NAD-dependent glycerol-3-phosphate dehydrogenase from Leishmania mexicana (2000), Structure, 8, 541-552.
[Marche 2000] Marche, S.; Michels, P.A.M.; Opperdoes, F.R. Comparative study of Leishmania mexicana and trypanosoma brucei NAD-dependent glycerol-3-phosphate dehydrogenase (2000), Mol. Biochem. Parasitol., 106, 83-91.
[Kohl 1996] Kohl, L.; Drmota, T.; Do Thi, C.D.; Callens, M.; Van Beeumen, J.; Opperdoes, F.R.; Michels, P.A.M. Clonig and characterization of the NAD-linked glycerol-3-phosphate dehydrogenase of Trypanosoma brucei brucei and Leishmania mexicana mexicana and expression of the trypanosome enzyme in Escherichia coli (1996), Mol. Biochem. Parasitol., 76, 159-173.
[Koekemoer 1995] Koekemoer, T.C.; Litthauer, D.; Oelofsen, W. Isolation and characterization of adipose tissue glycerol-3-phasphate dehydrogenase (1995), Int. J. Biochem. Cell Biol., 27, 625-632.
[Kim 2002] Kim, J.Y.; Park, H.S.; Kang, S.I.; Choi, E.J.; Kim, I.Y. Redox regulation of cytosolic glycerol-3-phosphate dehydrogenase: Cys102 is the target of the redox control and essential for the catalytic activity (2002), Biochim. Biophys. Acta, 1569, 67-74.
[Agboola 2003] Agboola, F.K.; Thomson, A.; Afolayan, A. Isolation and properties of cytoplasmic alpha-glycerol 3-phosphate dehydrogenase from the pectoral muscle of the fruit bat, Eidolon helvum (2003), J. Biochem. Mol. Biol., 36, 159-166.
[Valadi 2004] Valadi, A.; Granath, K.; Gustafsson, L.; Adler, L. Distinct intracellular localization of Gpd1p and Gpd2p, the two yeast isoforms of NAD+-dependent glycerol-3-phosphate dehydrogenase, explains their different contributions to redox-driven glycerol production (2004), J. Biol. Chem., 279, 39677-39685.
[Berrada 2002] Berrada, W.; Naya, A.; Iddar, A.; Bourhim, N. Purification and characterization of cytosolic glycerol-3-phosphate dehydrogenase from skeletal muscle of jerboa (Jaculus orientalis) (2002), Mol. Cell. Biochem., 231, 117-127.
[Garcia-Solis 2002] Garcia-Solis, P.; Moncada-Alvarez, M.C.; Martinez-Coria, H.; Luna, M.; Aramburo, C.; Salazar-Olivo, L.A. Glycerol-3-phosphate dehydrogenase (E.C.1.1.1.8) is expressed in cultured chicken embryonic adipofibroblasts and upregulated by embryonic chicken serum (2002), Poult. Sci., 81, 1709-1713.
[Chowdhury 2005] Chowdhury, S.K.; Gemin, A.; Singh, G. High activity of mitochondrial glycerophosphate dehydrogenase and glycerophosphate-dependent ROS production in prostate cancer cell lines (2005), Biochem. Biophys. Res. Commun., 333, 1139-1145.
[Miwa 2005] Miwa, S.; Brand, M.D. The topology of superoxide production by complex III and glycerol 3-phosphate dehydrogenase in Drosophila mitochondria (2005), Biochim. Biophys. Acta, 1709, 214-219.
[Mracek 2005] Mracek, T.; Jesina, P.; Krivakova, P.; Bolehovska, R.; Cervinkova, Z.; Drahota, Z.; Houstek, J. Time-course of hormonal induction of mitochondrial glycerophosphate dehydrogenase biogenesis in rat liver (2005), Biochim. Biophys. Acta, 1726, 217-223.
[Shen 2006] Shen, W.; Wei, Y.; Dauk, M.; Tan, Y.; Taylor, D.C.; Selvaraj, G.; Zou, J. Involvement of a glycerol-3-phosphate dehydrogenase in modulating the NADH/NAD+ ratio provides evidence of a mitochondrial glycerol-3-phosphate shuttle in Arabidopsis (2006), Plant Cell, 18, 422-441.
[Cambon 2006] Cambon, B.; Monteil, V.; Remize, F.; Camarasa, C.; Dequin, S. Effects of GPD1 overexpression in Saccharomyces cerevisiae commercial wine yeast strains lacking ALD6 genes (2006), Appl. Environ. Microbiol., 72, 4688-4694.
[Guerra 2006] Guerra, D.G.; Decottignies, A.; Bakker, B.M.; Michels, P.A. The mitochondrial FAD-dependent glycerol-3-phosphate dehydrogenase of Trypanosomatidae and the glycosomal redox balance of insect stages of Trypanosoma brucei and Leishmania spp (2006), Mol. Biochem. Parasitol., 149, 155-169.
[Liebscher 2006] Liebscher, R.S.; Richards, R.C.; Lewis, J.M.; Short, C.E.; Muise, D.M.; Driedzic, W.R.; Ewart, K.V. Seasonal freeze resistance of rainbow smelt (Osmerus mordax) is generated by differential expression of glycerol-3-phosphate dehydrogenase, phosphoenolpyruvate carboxykinase, and antifreeze protein genes (2006), Physiol. Biochem. Zool., 79, 411-423.
[Tsang 2008] Tsang, W.Y.; Amyes, T.L.; Richard, J.P. A substrate in pieces: allosteric activation of glycerol 3-phosphate dehydrogenase (NAD+) by phosphite dianion (2008), Biochemistry, 47, 4575-4582.
[Ishijima 2008] Ishijima, S.; Takashima, T.; Ikemura, T.; Izutani, Y. Gymnemic acid interacts with mammalian glycerol-3-phosphate dehydrogenase (2008), Mol. Cell. Biochem., 310, 203-208.
[Mercedes Stroppa 2008] Mercedes Stroppa, M.; Carriazo, C.; Soria, N.; Pereira, R.; Gerez de Burgos, N.M. Differential tissue and flight developmental expression of glycerol-3-phosphate dehydrogenase isozymes in the Chagas disease vector Triatoma infestans (2008), Am. J. Trop. Med. Hyg., 79, 28-35.
[Hagopian 2008] Hagopian, K.; Ramsey, J.J.; Weindruch, R. Enzymes of glycerol and glyceraldehyde metabolism in mouse liver: effects of caloric restriction and age on activities (2008), Biosci. Rep., 28, 107-115.
[Anunciado-Koza 2008] Anunciado-Koza, R.; Ukropec, J.; Koza, R.A.; Kozak, L.P. Inactivation of UCP1 and the glycerol phosphate cycle synergistically increases energy expenditure to resist diet-induced obesity (2008), J. Biol. Chem., 283, 27688-27697.
[Taleux 2009] Taleux, N.; Guigas, B.; Dubouchaud, H.; Moreno, M.; Weitzel, J.M.; Goglia, F.; Favier, R.; Leverve, X.M. High expression of thyroid hormone receptors and mitochondrial glycerol-3-phosphate dehydrogenase in the liver is linked to enhanced fatty acid oxidation in Lou/C, a rat strain resistant to obesity (2009), J. Biol. Chem., 284, 4308-4316.
[He 2009a] He, M.L.; Wang, Y.; You, J.S.; Mir, P.S.; McAllister, T.A. Effect of a seaweed extract on fatty acid accumulation and glycerol-3-phosphate dehydrogenase activity in 3T3-L1 adipocytes (2009), Lipids, 44, 125-132.
[He 2009b] He, Y.; Meng, X.; Fan, Q.; Sun, X.; Xu, Z.; Song, R. Cloning and characterization of two novel chloroplastic glycerol-3-phosphate dehydrogenases from Dunaliella viridis (2009), Plant Mol. Biol., 71, 193-205.
[Rauchova 2011] Rauchova, H.; Mracek, T.; Novak, P.; Vokurkova, M.; Soukup, T. Glycerol-3-phosphate dehydrogenase expression and oxygen consumption in liver mitochondria of female and male rats with chronic alteration of thyroid status (2011), Horm. Metab. Res., 43, 43-47.
[Carmon 2010] Carmon, A.; Chien, J.; Sullivan, D.; MacIntyre, R. The alpha glycerophosphate cycle in Drosophila melanogaster V. molecular analysis of alpha glycerophosphate dehydrogenase and alpha glycerophosphate oxidase mutants (2010), J. Hered., 101, 218-224.
[Gao 2011] Gao, Y.Z.; Jiang, Y.; Wu, X.; Bai, C.Y.; Pan, Y.C.; Sun, Y.Z. Molecular characteristics and expression profiles of glycerol-3-phosphate dehydrogenase 1 (GPD1) gene in pig (2011), Mol. Biol. Rep., 38, 1875-1881.
[Kota 2010] Kota, V.; Rai, P.; Weitzel, J.M.; Middendorff, R.; Bhande, S.S.; Shivaji, S. Role of glycerol-3-phosphate dehydrogenase 2 in mouse sperm capacitation (2010), Mol. Reprod. Dev., 77, 773-783.
[Kao 2010] Kao, C.C.; Wu, B.T.; Tsuei, Y.W.; Shih, L.J.; Kuo, Y.L.; Kao, Y.H. Green tea catechins: inhibitors of glycerol-3-phosphate dehydrogenase (2010), Planta Med., 76, 694-696.
[Peng 2010] Peng, F.; Li, G.; Wang, X.; Jiang, Y.; Yang, Y. Cloning and characterization of a glycerol-3-phosphate dehydrogenase (NAD+) gene from the halotolerant yeast Pichia farinosa (2010), Yeast, 27, 115-121.
[Alarcon 2012] Alarcon, D.A.; Nandi, M.; Carpena, X.; Fita, I.; Loewen, P.C. Structure of glycerol-3-phosphate dehydrogenase (GPD1) from Saccharomyces cerevisiae at 2.45 A resolution (2012), Acta Crystallogr. Sect. F, 68, 1279-1283.
[Herrera-Valencia 2012] Herrera-Valencia, V.A.; Macario-Gonzalez, L.A.; Casais-Molina, M.L.; Beltran-Aguilar, A.G.; Peraza-Echeverria, S. In silico cloning and characterization of the glycerol-3-phosphate dehydrogenase (GPDH) gene family in the green microalga Chlamydomonas reinhardtii (2012), Curr. Microbiol., 64, 477-485.
[Fan 2011] Fan, Y.; Wang, X.; Deng, C.; Huang, Y.; Wang, L.; Chen, W.; Liang, C.; Li, X.; Wu, Z.; Yu, X. Molecular cloning, expression, and immunolocalization of the NAD+-dependent glycerol 3-phosphate dehydrogenase (GPD) from Clonorchis sinensis (2011), Parasitol. Res., 109, 621-626.
[de la Roche 2012] de la Roche, M.; Tessier, S.N.; Storey, K.B. Structural and functional properties of glycerol-3-phosphate dehydrogenase from a mammalian hibernator (2012), Protein J., 31, 109-119.
[Chen 2011] Chen, H.; Lao, Y.M.; Jiang, J.G. Effects of salinities on the gene expression of a (NAD+)-dependent glycerol-3-phosphate dehydrogenase in Dunaliella salina (2011), Sci. Total Environ., 409, 1291-1297.
[Mizushima 2016] Mizushima, D.; Iwata, H.; Ishimaki, Y.; Ogihara, J.; Kato, J.; Kasumi, T. Two glycerol 3-phosphate dehydrogenase isogenes from Candida versatilis SN-18 play an important role in glycerol biosynthesis under osmotic stress (2016), J. Biosci. Bioeng., 121, 523-529.
[Stroppa 2013] Stroppa, M.M.; Lagunas, M.S.; Carriazo, C.S.; Garcia, B.A.; Iraola, G.; Panzera, Y.; Gerez de Burgos, N.M. Differential expression of glycerol-3-phosphate dehydrogenase isoforms in flight muscles of the Chagas disease vector Triatoma infestans (Hemiptera, Reduviidae) (2013), Am. J. Trop. Med. Hyg., 88, 1146-1151.
[Stroppa 2014] Stroppa, M.M.; Carriazo, C.S.; Gerez de Burgos, N.M.; Garcia, B.A. Daily variations in the glycerol-3-phosphate dehydrogenase isoforms expression in Triatoma infestans flight muscles (2014), Am. J. Trop. Med. Hyg., 91, 399-405.
[Reyes 2016a] Reyes, A.C.; Amyes, T.L.; Richard, J.P. Enzyme architecture: a startling role for Asn270 in glycerol 3-phosphate dehydrogenase-catalyzed hydride transfer (2016), Biochemistry, 55, 1429-1432.
[Ruberto 2016] Ruberto, A.A.; Childers, C.L.; Storey, K.B. Purification and properties of glycerol-3-phosphate dehydrogenase from the liver of the hibernating ground squirrel, Urocitellus richardsonii (2016), Comp. Biochem. Physiol. B, 202, 48-55.
[Reyes 2016b] Reyes, A.C.; Amyes, T.L.; Richard, J.P. Structure-reactivity effects on intrinsic primary kinetic isotope effects for hydride transfer catalyzed by glycerol-3-phosphate dehydrogenase (2016), J. Am. Chem. Soc., 138, 14526-14529.
[Reyes 2016c] Reyes, A.C.; Amyes, T.L.; Richard, J.P. Enzyme architecture: self-assembly of enzyme and substrate pieces of glycerol-3-phosphate dehydrogenase into a robust catalyst of hydride transfer (2016), J. Am. Chem. Soc., 138, 15251-15259.
[Casais-Molina 2016] Casais-Molina, M.; Peraza-Echeverria, S.; Echevarria-Machado, I.; Herrera-Valencia, V. Expression of Chlamydomonas reinhardtii CrGPDH2 and CrGPDH3 cDNAs in yeast reveals that they encode functional glycerol-3-phosphate dehydrogenases involved in glycerol production and osmotic stress tolerance (2016), J. Appl. Phycol., 28, 219-226.
[Singh 2016] Singh, V.; Singh, P.K.; Siddiqui, A.; Singh, S.; Banday, Z.Z.; Nandi, A.K. Over-expression of Arabidopsis thaliana SFD1/GLY1, the gene encoding plastid localized glycerol-3-phosphate dehydrogenase, increases plastidic lipid content in transgenic rice plants (2016), J. Plant Res., 129, 285-293.
[Cai 2013] Cai, M.; He, L.H.; Yu, T.Y. Molecular clone and expression of a NAD+-dependent glycerol-3-phosphate dehydrogenase isozyme gene from the halotolerant alga Dunaliella salina (2013), PLoS ONE, 8, e62287.
[Oliveira 2014] Oliveira, B.M.; Barrio, E.; Querol, A.; Perez-Torrado, R. Enhanced enzymatic activity of glycerol-3-phosphate dehydrogenase from the cryophilic Saccharomyces kudriavzevii (2014), PLoS ONE, 9, e87290.
[Orr 2014] Orr, A.L.; Ashok, D.; Sarantos, M.R.; Ng, R.; Shi, T.; Gerencser, A.A.; Hughes, R.E.; Brand, M.D. Novel inhibitors of mitochondrial sn-glycerol 3-phosphate dehydrogenase (2014), PLoS ONE, 9, e89938.
[Izuchi 2021] Izuchi, R.; Katsuki, T. Pomolic acid in persimmon peel suppresses the increase in glycerol-3 phosphate dehydrogenase activity in 3T3-L1 adipocytes (2021), Biosci. Biotechnol. Biochem., 85, 691-696 .
[Li 2019] Li, H.; Rai, M.; Buddika, K.; Sterrett, M.; Luhur, A.; Mahmoudzadeh, N.; Julick, C.; Pletcher, R.; Chawla, G.; Gosney, C.; Burton, A.; Karty, J.; Montooth, K.; Sokol, N.; Tennessen, J. Lactate dehydrogenase and glycerol-3-phosphate dehydrogenase cooperatively regulate growth and carbohydrate metabolism during Drosophila melanogaster larval development (2019), Development, 146, dev175315 .
[Zhou 2017] Zhou, C.; Yu, J.; Wang, M.; Yang, J.; Xiong, H.; Huang, H.; Wu, D.; Hu, S.; Wang, Y.; Chen, X.Z.; Tang, J. Identification of glycerol-3-phosphate dehydrogenase 1 as a tumour suppressor in human breast cancer (2017), Oncotarget, 8, 101309 .
[Zhao 2018] Zhao, Y.; Li, X.; Wang, F.; Zhao, X.; Gao, Y.; Zhao, C.; He, L.; Li, Z.; Xu, J. Glycerol-3-phosphate dehydrogenase (GPDH) gene family in Zea mays L. Identification, subcellular localization, and transcriptional responses to abiotic stresses (2018), PLoS ONE, 13, e0200357 .